# 3beta-hydroxy-4beta-methyl-5alpha-cholest-7-ene-4alpha-carboxylate:NAD+ 3-oxidoreductase (decarboxylating)
KEGG reaction R04483

## Equation
3beta-Hydroxy-4beta-methyl-5alpha-cholest-7-ene-4alpha-carboxylate + NAD+ <=> 4alpha-Methyl-5alpha-cholest-7-en-3-one + CO2 + NADH + H+

## Compounds
- NAD+ (C00003, C21H28N7O14P2)
- NADH (C00004, C21H29N7O14P2)
- CO2 (C00011, CO2)
- H+ (C00080, H)
- 4alpha-Methyl-5alpha-cholest-7-en-3-one (C04453, C28H46O)
- 3beta-Hydroxy-4beta-methyl-5alpha-cholest-7-ene-4alpha-carboxylate (C04840, C29H48O3)

## Substrate-product pairs
- NAD+ / NADH (RC00001)
- 4alpha-Methyl-5alpha-cholest-7-en-3-one / 3beta-Hydroxy-4beta-methyl-5alpha-cholest-7-ene-4alpha-carboxylate (RC01163)

## Enzymes
- 3beta-hydroxysteroid-4alpha-carboxylate 3-dehydrogenase (decarboxylating) (EC 1.1.1.170)

## Comment
- NADP+ (see R07149)

## Cross-references
- RHEA: 20672 34778
